etoxazole
Plutella xylostella, Comparative Toxicogenomics Database, MeSH C508136

Interactions in context:
- CHS1 protein affects the susceptibility to etoxazole (PMID 27930336)
